# Pradimicin B
KEGG compound C06783

[Properties]
- Formula: C35H36N2O14
- Exact mass: 708.2167
- Mol weight: 708.66

[Classification]
- Lipids > PK  Polyketides > PK13 Aromatic polyketides > PK1312 Other aromatic polyketides

[Cross-references]
- CAS: 117704-66-2
- PubChem: 9003
- ChEBI: 8350
